Reaction: GDP (MNXM1103285) + alpha-D-glucose 1-phosphate (MNXM1364214) + H(+) (MNXM1) = GDP-alpha-D-glucose (MNXM731345) + phosphate (MNXM9)
Mass and charge balanced.
Compounds:
- GDP (MNXM1103285; chebi:58189), C10H12N5O11P2, charge -3, SMILES NC1=NC2=C(N=CN2[C@@H]2O[C@H](COP(=O)([O-])OP(=O)([O-])[O-])[C@@H](O)[C@H]2O)C(=O)N1
- alpha-D-glucose 1-phosphate (MNXM1364214; chebi:58601), C6H11O9P, charge -2, SMILES O=P([O-])([O-])O[C@H]1O[C@H](CO)[C@@H](O)[C@H](O)[C@H]1O
- H(+) (MNXM1; mnx:PROTON), H, charge 1, SMILES [H+]
- GDP-alpha-D-glucose (MNXM731345; chebi:62230), C16H23N5O16P2, charge -2, SMILES NC1=NC2=C(N=CN2[C@@H]2O[C@H](COP(=O)([O-])OP(=O)([O-])O[C@H]3O[C@H](CO)[C@@H](O)[C@H](O)[C@H]3O)[C@@H](O)[C@H]2O)C(=O)N1
- phosphate (MNXM9; chebi:43474), HO4P, charge -2, SMILES [H]OP(=O)([O-])[O-]

The same reaction in each source database:
- KEGG: GDP-glucose + Orthophosphate <=> D-Glucose 1-phosphate + GDP
- MetaCyc: GDP-alpha-D-glucose + phosphate <=> alpha-D-glucopyranose 1-phosphate + GDP + H+
- Rhea: GDP-alpha-D-glucose + phosphate = alpha-D-glucose 1-phosphate + GDP + H(+)
- ModelSEED: Phosphate + GDP-glucose = GDP + Glucose-1-phosphate

Names: GDP:alpha-D-glucose 1-phosphate guanylyltransferase; GDP-D-glucose phosphorylase; R09752; RXN-10786; rxn1060_m; rxn1060_r; rxn1060_x; GDP-L-galactose/GDP-D-glucose: hexose 1-phosphate guanylyltransferase
EC numbers: 2.7.7.69 (GDP-L-galactose/GDP-D-glucose: hexose 1-phosphate guanylyltransferase); 2.7.7.78 (GDP-D-glucose phosphorylase)
Source identifiers: KEGG R09752, MetaCyc RXN-12486, Rhea 30387, ModelSEED rxn16598, ModelSEED rxn32819, ModelSEED rxn32824, ModelSEED rxn32825
MetaNetX MNXR113160
